Pathway figure: Cuproptosis via diverse pathways
Paper: Tackling cuproptosis: from metabolic rewiring to therapeutic exploitation in cancer. Qian Hao, et al. Cell Mol Immunol. 2026 Jan 27;23(3). PMC12949048, F3
Candidate Homo sapiens genes, from OCR of the figure and alias matching: SLC31A1, BACH1, MT2A, MT1E, MT1X, ARID1A, PKM, PDK1, DLAT, METTL16, FDX1, FES, SF3B1, ABCB7, ATP7B, CTNNB1, TCF4, PDK3, FRMD4A

Caption: Regulation of cuproptosis via diverse pathways. Hypoxia-driven HIF-1α induces cuproptosis evasion by degrading DLAT via PDK1/3 and upregulating metallothionein MT2A to chelate mitochondrial copper. The Wnt/β-catenin pathway, activated by copper-PDK1 binding, promotes ATP7B-mediated copper efflux in cancer stem cells. AKT1 phosphorylates FDX1, which disrupts DLAT lipoylation and enables glycolytic reprogramming, thereby triggering cuproptosis resistance. METTL16, regulated by lactylation via AARS1/2 and delactylation via SIRT2, stabilizes FDX1 mRNA via m6A methylation, linking lactate metabolism to cuproptosis sensitivity. SF3B1-mutant acute myeloid leukemia shows vulnerability to copper overload via Fe-S cluster defects caused by ABCB7 mis-splicing and downregulation. p53 activation or ARID1A-deficiency redirects glycolytic flux to the TCA cycle by inhibiting PKM2. ZnT1, traditionally a zinc exporter, acts as a critical Cu2+ importer, which is essential for the susceptibility to copper-induced cell death. Radiotherapy also induces cuproptosis through SLC31A1 upregulation and GSH depletion but faces resistance via BACH1/NRF2-mediated MT1E/X expression
